Kinetic measurements of one enzymatic reaction
Candida intermedia: aldehyde reductase (EC 1.1.1.21). Source: Multiple forms of xylose reductase in Candida intermedia: comparison of their functional properties using quantitative structure-activity relationships, steady-state kinetic analysis, and pH studies (PMID 14690376).
  forward direction; concentration(NADH) 0.00022 M, kcat/Km(D-Lyxose) 3300 M^-1 s^-1

Reaction: NADH + H+ + D-Lyxose <-> NAD+ + D-Arabitol (SABIO-RK)